indol-3-ylacetothiohydroxamate-O-sulfonate (cpd24359) in ModelSEED biochemistry

formula C10H8N2O4S2, charge -2, mass 286.0; SMILES O=S(=O)([O-])O[N-]C(=S)Cc1c[nH]c2ccccc12; InChIKey ZIWXZZRWKBHXTJ-UHFFFAOYSA-L

Synonyms: (indol-3-yl)-N-(sulfonatooxy)methanimidothioate; indol-3-yl-acetothiohydroxamate-O-sulfonate; indol-3-yl-methyl glucosinolate aglycone; indol3-ylmethyl glucosinolate aglycone; indolylmethyl glucosinolate aglycone

MetaCyc CPD-1881

Formed in:
- H2O + Glucobrassicin <=> H+ + beta-D-Glucose + indol-3-ylacetothiohydroxamate-O-sulfonate (rxn23706)
- 3-Indoleacetonitrile => indol-3-ylacetothiohydroxamate-O-sulfonate (rxn27075)
- Glucobrassicin <=> beta-D-Glucose + indol-3-ylacetothiohydroxamate-O-sulfonate (rxn30791)
- indol-3-ylacetothiohydroxamate-O-sulfonate [inside] <=> indol-3-ylacetothiohydroxamate-O-sulfonate [outside] (rxn33625)
- H2O + Glucobrassicin <=> D-Glucose + H+ + indol-3-ylacetothiohydroxamate-O-sulfonate (rxn47532)
Consumed in:
- indol-3-ylacetothiohydroxamate-O-sulfonate => Sulfate + indol-3-ylmethylisothiocyanate (rxn27074)
- Adenosine 3-5-bisphosphate + indol-3-ylacetothiohydroxamate-O-sulfonate => 3-phosphoadenylylsulfate + Indolylmethyl-desulfoglucosinolate (rxn32348, EC 2.8.2.-)
- H2O + indol-3-ylacetothiohydroxamate-O-sulfonate => D-Glucose + Sulfate + H2S + 3-Indoleacetonitrile (rxn32927, EC 3.2.1.147)
- indol-3-ylacetothiohydroxamate-O-sulfonate => Sulfate + S + 3-Indoleacetonitrile (rxn43283)